L21_leader regulon
Oceanobacillus iheyensis HTE831, RegPrecise 3

Biological process: Ribosome biogenesis
Regulator family: RF00559
Regulog: L21_leader - Bacillales
Regulator type: RNA regulatory element
Size: 3 genes in 1 operons
Method: comparative genomics reconstruction; positions are relative to the first gene's start codon

Regulated operons:
- rplU-ysxB-rpmA. Element: GCCCGTGCTACAACC... at -137 (score 35.8). Genes: rplU (OB2046): LSU ribosomal protein L21p; ysxB (OB2045): FIG139598: Potential ribosomal protein; rpmA (OB2044): LSU ribosomal protein L27p.
